Pathway figure: Thrombomodulin regulates monocye differentiation via PKCD and ERK1/2 pathway in vitro and in atherosclerotic artery
Paper: Thrombomodulin regulates monocye differentiation via PKCδ and ERK1/2 pathway in vitro and in atherosclerotic artery. Chien-Sung Tsai, et al. Sci Rep. 2016;6:38421. PMC5133669, Figure 7
Candidate Homo sapiens genes, from OCR of the figure and alias matching: CFL1, CFL2, DSTN, PRKCH, PRKCI, PRKCA, PRKCG, MAPK3, PRKCE, PRKCZ, PRKCB, PRKCQ, MAPK1, PCNA, PRKD3, PRKCD, LIMK1, PTK2B

Caption: TM expression is increased soon after PMA induction in THP-1 cells. TM may regulate PMA-induced THP-1 cell differentiation via a direct interaction with PKCδ. TM acts as a scaffold for PKCδ docking, which keeps PKCδ in the region close to the membrane and promotes subsequent ERK1/2 activation. ERK1/2 activation subsequently enhances the expression of cell cycle inhibitor p21Cip1/WAF1 via NF-kB p65 signaling, which causes cell cycle arrest and promotes differentiation. On the other hand, ERK1/2 activation participates in the phosphorylation of paxillin, cofilin, LIMK1, and PYK2, which interact with TM and mediate cytoskeleton remodeling to promote differentiation.
